Silicon Dioxide
Gallus gallus, Comparative Toxicogenomics Database, MeSH D012822

Silicon Dioxide results in decreased activity of protein:
- PTPRO (PMID 20163174)

Interactions in context:
- [Silicon Dioxide co-treated with Iron] results in increased expression of IL8L1 mRNA (PMID 31654707)
- [Silicon Dioxide co-treated with Zinc] results in increased expression of IL8L1 mRNA (PMID 31654707)
- [Silicon Dioxide co-treated with Iron] results in increased expression of LITAF mRNA (PMID 31654707)
- [Silicon Dioxide co-treated with Zinc] results in increased expression of LITAF mRNA (PMID 31654707)
- [Silicon Dioxide co-treated with Iron] results in increased expression of NFKB1 mRNA (PMID 31654707)
- [Silicon Dioxide co-treated with Zinc] results in increased expression of NFKB1 mRNA (PMID 31654707)
- [Silicon Dioxide co-treated with Iron] results in increased expression of SLC11A2 mRNA (PMID 31654707)
- [Silicon Dioxide co-treated with Zinc] results in increased expression of SLC11A2 mRNA (PMID 31654707)
- [Silicon Dioxide co-treated with Zinc] results in increased expression of SLC22A18 mRNA (PMID 31654707)
- [Silicon Dioxide co-treated with Iron] results in increased expression of SLC40A1 mRNA (PMID 31654707)
- [Silicon Dioxide co-treated with Zinc] results in increased expression of SLC40A1 mRNA (PMID 31654707)
- [Silicon Dioxide co-treated with Iron] results in increased expression of SLC5A1 mRNA (PMID 31654707)
- [Silicon Dioxide co-treated with Zinc] results in increased expression of SLC5A1 mRNA (PMID 31654707)
